OptFlux repository model iCY1106: Biosynthesis of other secondary metabolites:Caffeine metabolism
Organism: an organism that the file does not name
1 reaction and 2 genes.

reaction | equation | compartment | EC | gene rule | PMID
MAL0857: xanthine oxidase | 2 H2O + oxygen + 1,3,7-Trimethyluric acid ⇌ CO2 + hydrogen peroxide + 3,6,8-Trimethylallantoin | cytoplasm | 1.7.3.3 | (MA-073-134) or (MA-139-57) | -

Genes: MA-073-134, MA-139-57